# YY1-associated protein 1
KEGG ortholog K23803
Symbol: YY1AP1

## Diseases
  Grange syndrome (H02224)

## Functional classification
  KEGG Orthology (KO) > Brite Hierarchies > Protein families: genetic information processing > Chromosome and associated proteins
  Chromosome and associated proteins > Eukaryotic type > Chromatin remodeling factors > Other chromatin remodeling factors

## Genes in model organisms
  Homo sapiens (human): YY1AP1

## References
  Wang ZX et al. Identification and characterization of a novel human hepatocellular carcinoma-associated gene. Br J Cancer 85:1162-7 (2001) doi:10.1054/bjoc.2001.2059
